# Enoyl-CoA hydratase carB-like protein (SCATT_p09110)

Organism: not recorded
EC:  2.3.1.226       

## Reactions catalysed
Malonyl-CoA + 1-Pyrroline-5-carboxylic acid + Water <=> Coenzyme A + (2S,5S)-trans-Carboxymethylproline + Carbon dioxide